Organism: Saccharomyces cerevisiae S288C
EC: 2.7.8.8
Location: Microsome. Endoplasmic reticulum. Mitochondrion outer membrane; Peripheral membrane protein
General function: Involved in CDP-diacylglycerol-serine O-phosphatidyltransferase activity
Specific function: CDP-diacylglycerol + L-serine = CMP + (3-sn- phosphatidyl)-L-serine

## Reactions
L-Serine + CDP-diacylglycerol <=> Cytidine monophosphate + PC(14:0/16:0) + hydron

## Pathways
Glycerophospholipid metabolism (PW002493); Glycerophospholipid metabolism (ec00564); Glycine, serine and threonine metabolism (ec00260)

## Metabolites
L-Serine; Cytidine monophosphate; hydron

## Gene Ontology
Component: cell part; membrane
Function: CDP-alcohol phosphatidyltransferase activity; CDP-diacylglycerol-serine O-phosphatidyltransferase activity; catalytic activity; transferase activity; transferase activity, transferring phosphorus-containing groups; phosphotransferase activity, for other substituted phosphate groups
Process: phospholipid biosynthetic process; glycerophospholipid metabolic process; CDP-diacylglycerol metabolic process; metabolic process; organophosphate metabolic process; phospholipid metabolic process

## References
PMID 3040403, PMID 2830250, PMID 9169868, PMID 11875433, PMID 12872131, PMID 15665377, PMID 17330950, PMID 17563356, PMID 18407956

Protein: CDP-diacylglycerol--serine O-phosphatidyltransferase (CHO1, YER026C, UniProt P08456); also called Phosphatidylserine synthase